OptFlux repository model iMA871: Proline degradation
Organism: an organism that the file does not name
1 reaction and 3 genes.

reaction | equation | compartment | EC | gene rule | PMID
1-pyrroline-5-carboxylate dehydrogenase | 2 H2O_H2O + (S)-1-Pyrroline-5-carboxylate_C5H7NO2 + NAD(+)_C21H27N7O14P2 -> NADH_C21H29N7O14P2 + L-Glutamate_C5H9NO4 | cytoplasm | 1.5.1.12 | (g52149 or g181275) or g208879 | -

Genes: g52149, g181275, g208879